Cell Cycle Transcription by Coupled CDK and Network Oscillators (SBML model, repository KevinJChen/cellcollective)

Publication: PMID 18463633

A significant fraction of the Saccharomyces cerevisiae genome is transcribed periodically during the cell division cycle, indicating that properly timed gene expression is important for regulating cell-cycle events. Genomic analyses of the localization and expression dynamics of transcription factors suggest that a network of sequentially expressed transcription factors could control the temporal programme of transcription during the cell cycle3. However, directed studies interrogating small numbers of genes indicate that their periodic transcription is governed by the activity of cyclin-dependent kinases (CDKs)4. To determine the extent to which the global cell-cycle transcription programme is controlled by cyclin–CDK complexes, we examined genome-wide transcription dynamics in budding yeast mutant cells that do not express S-phase and mitotic cyclins. Here we show that a significant fraction of periodic genes are aberrantly expressed in the cyclin mutant. Although cells lacking cyclins are blocked at the G1/S border, nearly 70% of periodic genes continued to be expressed periodically and on schedule. Our findings reveal that although CDKs have a function in the regulation of cell-cycle transcription, they are not solely responsible for establishing the global periodic transcription programme. We propose that periodic transcription is an emergent property of a transcription factor network that can function as a cell-cycle oscillator independently of, and in tandem with, the CDK oscillator.

Compartments: cytosol

Species
- CLN3: symbol S_1; initial 0; levels 0-1. G1/S-specific cyclin CLN3 (Saccharomyces cerevisiae)
- YHP1: symbol S_2; initial 0; levels 0-1. Homeobox protein Yhp1p [
- SBF: symbol S_3; initial 0; levels 0-1. SBF is a heterodimer of Swi4 and Swi6. Regulatory protein SWI4 (Saccharomyces cerevisiae),
- MBF: symbol S_4; initial 0; levels 0-1. MBF is a heterodimer of Mbpl and Swi6 [1]: Transcription factor MBP1 (Saccharomyces cerevisiae
- YOX1: symbol S_5; initial 0; levels 0-1. Homeobox protein YOX1 UniProt ID: P34161 Gene Name: YOX1 Gene ID: 854981
- HCM1: symbol S_6; initial 0; levels 0-1. Forkhead transcription factor HCM1
- SFF: symbol S_7; initial 0; levels 0-1. Represents the yeast cell cycle transcription factor: Swi Five Factor [1]. Transcript factor complex including: Fkh2 and Ndd1 [2] Nuclear division defective protein 1 Uniprot AccessionID: Q08887 Fork head protein homolog 2 UniProt AccessionID: P4
- SWI5: symbol S_8; initial 0; levels 0-1. Transcriptional factor SWI5 (Saccharomyces cerevisiae) UniProt ID: P08153
- ACE2: symbol S_9; initial 0; levels 0-1. AngiotensinI-converting enzyme 2 (ACE 2)

Logical rules
- CLN3: level 1 if S_8 = 1 and S_9 = 1 and not (S_2 = 1 or S_5 = 1); otherwise 0
   inputs: YHP1 (inhibits), ACE2 (activates), SWI5 (activates), YOX1 (inhibits)
   ACE2 activates CLN3 [1, 2]. SWI5 activates CLN3 [1, 3]. YHP1 inhibits CLN3
- YHP1: level 1 if S_4 = 1 or S_3 = 1; otherwise 0
   inputs: SBF (activates), MBF (activates)
   SBF activates YHP1 [1]. MBF activates YHP1 [1, 2, 3, 4, 5].
- SBF: level 1 if S_1 = 1 and not (S_2 = 1 or S_5 = 1) or S_4 = 1 and not (S_2 = 1 or S_5 = 1); otherwise 0
   inputs: CLN3 (activates), YHP1 (inhibits), MBF (activates), YOX1 (inhibits)
   MBF activates SBF [1]. CLN3 activates SBF [1, 2, 3]. YHP1 inhibits SBF [1].
- MBF: level 1 if S_1 = 1; otherwise 0
   inputs: CLN3 (activates)
   MBF is positively regulated by CLN3 [1, 2, 3].
- YOX1: level 1 if S_4 = 1 and S_3 = 1; otherwise 0
   inputs: SBF (activates), MBF (activates)
   MBF activates YOX1 [1, 2, 3, 4, 5]. SBF activates YOX1 [1].
- HCM1: level 1 if S_4 = 1 and S_3 = 1; otherwise 0
   inputs: SBF (activates), MBF (activates)
   MBF activates HCM1 [1]. SBF activates HCM1 [1]
- SFF: level 1 if S_3 = 1 and S_6 = 1; otherwise 0
   inputs: SBF (activates), HCM1 (activates)
   HCM1 activates SFF [1]. SBF activates SFF [1].
- SWI5: level 1 if S_7 = 1; otherwise 0
   inputs: SFF (activates)
   SFF activates SWI5 [1].
- ACE2: level 1 if S_7 = 1; otherwise 0
   inputs: SFF (activates)
   SFF activates ACE2 [1]